Organism: Homo sapiens

Regulation collected from pathway and interaction resources:
- E2F4 (Transcription factor E2F4) regulates transcription of [this gene product] [HTRIdb; PMID 17531812]
- EZH2 (Histone-lysine N-methyltransferase EZH2) induces transcription of [this gene product] [IntAct; PMID 25417162]
- RBPJ (Recombining binding protein suppressor of hairless) induces transcription of [this gene product] [TFactS; PMID 11511348]
- Small molecules without a cited paper, each acts on [this gene product]: 444795 [CancerDrugsDB]
- HOTAIR acts on [this gene product] [LncRNADisease; PMID 20951849]

Intercellular roles and location: intracellular

Target: HOXD1
Identifier: Q9GZZ0
Protein name: Homeobox protein Hox-D1